BioModels MODEL2503270002: Zeilfelder2025 - Model for primary human hepatocytes (PHH)

Mathematical multi-compartment model described by sets of coupled ordinary differential equations (ODEs) for studying the IL6 and SMAD signaling in PHH cells.

Compartments: cyt (size 2.82e-12); nuc (size 1.8e-13)

Species
- Inactive receptor: symbol JAK1_gp130; in cyt; initial 6.40594
- Total phosphorylated receptor: symbol pJAK1_pgp130; in cyt; initial 0.242701
- Unphosphorylated STAT3: symbol STAT3; in cyt; initial 174.905
- Active cytoplasmic STAT3: symbol cpSTAT3; in cyt; initial 0.026107
- Active nuclear STAT3: symbol npSTAT3; in nuc; initial 2.64202
- SOCS3 transcriptional delay: symbol nSOCS3RNA1; in nuc; initial 0.000127345
- SOCS3 transcriptional delay_2: symbol nSOCS3RNA2; in nuc; initial 0.000127345
- SOCS3 transcriptional delay_3: symbol nSOCS3RNA3; in nuc; initial 0.000127345
- SOCS3 transcriptional delay_4: symbol nSOCS3RNA4; in nuc; initial 0.000127345
- SOCS3 transcriptional delay_5: symbol nSOCS3RNA5; in nuc; initial 0.000127345
- SOCS3 mRNA: symbol SOCS3RNA; in cyt; initial 0.00216279
- SOCS3 protein: symbol SOCS3; in cyt; initial 0.00828128
- HAMP transcriptional delay: symbol nHAMPRNA1; in nuc; initial 2.12617e-05
- HAMP transcriptional delay_2: symbol nHAMPRNA2; in nuc; initial 2.12617e-05
- HAMP transcriptional delay_3: symbol nHAMPRNA3; in nuc; initial 2.12617e-05
- HAMP transcriptional delay_4: symbol nHAMPRNA4; in nuc; initial 2.12617e-05
- HAMP transcriptional delay_5: symbol nHAMPRNA5; in nuc; initial 2.12617e-05
- HAMP transcriptional delay_6: symbol nHAMPRNA6; in nuc; initial 2.12617e-05
- HAMP transcriptional delay_7: symbol nHAMPRNA7; in nuc; initial 2.12617e-05
- HAMP mRNA: symbol HAMPRNA; in cyt; initial 0.000155547

Reactions
1. Receptor production: (nothing) => Inactive receptor
   rate = cyt * Function_for_Receptor_production(APAP, ActD, DCF, cycloHex, delta_apap_receptor_pro, delta_dcf_receptor_pro, delta_receptor_pro, ref_apap_receptor_pro, ref_dcf_receptor_pro, ref_receptor_pro)
2. Receptor degradation: Inactive receptor => (nothing)
   rate = cyt * Function_for_Receptor_degradation(JAK1_gp130, delta_receptor_deg, ref_receptor_deg)
3. Phosphorylated receptor degradation: Total phosphorylated receptor => (nothing)
   rate = cyt * Function_for_Phosphorylated_receptor_degradation(delta_receptor_deg, pJAK1_pgp130, ref_receptor_deg)
4. Basal receptor phosphorylation: Inactive receptor => Total phosphorylated receptor
   rate = cyt * Function_for_Basal_receptor_phosphorylation(APAP, DCF, JAK1_gp130, delta_apap_il6_basal, delta_dcf_il6_basal, delta_il6_act, delta_il6_basal, ref_apap_il6_basal, ref_dcf_il6_basal, ref_il6_act, ref_il6_basal)
5. Receptor phosphorylation: Inactive receptor => Total phosphorylated receptor
   rate = cyt * Function_for_Receptor_phosphorylation(IL6, JAK1_gp130, delta_il6_act, ref_il6_act)
6. SOCS3_Bound receptor degradation: Total phosphorylated receptor => (nothing)
   modifier: SOCS3 protein (raises the rate)
   rate = cyt * Function_for_SOCS3_Bound_receptor_degradation(SOCS3, delta_receptor_deg_socs3, k_sat_SOCS3, pJAK1_pgp130, ref_receptor_deg_socs3)
7. Phosphorylation STAT3: Unphosphorylated STAT3 => Active cytoplasmic STAT3
   modifier: Total phosphorylated receptor
   rate = cyt * Function_for_Phosphorylation_STAT3(APAP, STAT3, delta_K_transport, delta_apap_stat3_act, delta_receptor_pro, delta_stat3_act, pJAK1_pgp130, ref_K_transport, ref_apap_stat3_act, ref_receptor_pro, ref_stat3_act)
8. Import phosphorylated STAT3: Active cytoplasmic STAT3 => Active nuclear STAT3
   rate = Function_for_Import_phosphorylated_STAT3(DCF, cpSTAT3, cyt, delta_dcf_pstat3_imp, delta_pstat3_imp, ref_dcf_pstat3_imp, ref_pstat3_imp)
9. STAT3 dephosphorylation (cytoplasm): Active nuclear STAT3 => Unphosphorylated STAT3
   rate = Function_for_STAT3_dephosphorylation__cytoplasm(delta_stat3_dea, npSTAT3, nuc, ref_stat3_dea)
10. SOCS3 transcription: (nothing) => SOCS3 transcriptional delay
   modifier: Active nuclear STAT3
   rate = nuc * Function_for_SOCS3_transcription(ActD, DCF, delta_dcf_f_SOCS3_STAT3, delta_f_SOCS3_STAT3, n_STAT3, npSTAT3, ref_dcf_f_SOCS3_STAT3, ref_f_SOCS3_STAT3)
11. SOCS3 transcriptional delay: SOCS3 transcriptional delay => SOCS3 transcriptional delay_2
   rate = nuc * Function_for_SOCS3_transcriptional_delay(APAP, ActD, DCF, delta_apap_socs3rna_delay, delta_dcf_socs3rna_delay, delta_socs3rna_delay, nSOCS3RNA1, ref_apap_socs3rna_delay, ref_dcf_socs3rna_delay, ref_socs3rna_delay)
12. SOCS3 transcriptional delay_2: SOCS3 transcriptional delay_2 => SOCS3 transcriptional delay_3
   rate = nuc * Function_for_SOCS3_transcriptional_delay_2(APAP, ActD, DCF, delta_apap_socs3rna_delay, delta_dcf_socs3rna_delay, delta_socs3rna_delay, nSOCS3RNA2, ref_apap_socs3rna_delay, ref_dcf_socs3rna_delay, ref_socs3rna_delay)
13. SOCS3 transcriptional delay_3: SOCS3 transcriptional delay_3 => SOCS3 transcriptional delay_4
   rate = nuc * Function_for_SOCS3_transcriptional_delay_3(APAP, ActD, DCF, delta_apap_socs3rna_delay, delta_dcf_socs3rna_delay, delta_socs3rna_delay, nSOCS3RNA3, ref_apap_socs3rna_delay, ref_dcf_socs3rna_delay, ref_socs3rna_delay)
14. SOCS3 transcriptional delay_4: SOCS3 transcriptional delay_4 => SOCS3 transcriptional delay_5
   rate = nuc * Function_for_SOCS3_transcriptional_delay_4(APAP, ActD, DCF, delta_apap_socs3rna_delay, delta_dcf_socs3rna_delay, delta_socs3rna_delay, nSOCS3RNA4, ref_apap_socs3rna_delay, ref_dcf_socs3rna_delay, ref_socs3rna_delay)
15. SOCS3 transcriptional delay_5: SOCS3 transcriptional delay_5 => SOCS3 mRNA
   rate = Function_for_SOCS3_transcriptional_delay_5(APAP, ActD, DCF, delta_apap_socs3rna_delay, delta_dcf_socs3rna_delay, delta_socs3rna_delay, nSOCS3RNA5, nuc, ref_apap_socs3rna_delay, ref_dcf_socs3rna_delay, ref_socs3rna_delay)
16. SOCS3 mRNA degradation: SOCS3 mRNA => (nothing)
   rate = cyt * Function_for_SOCS3_mRNA_degradation(APAP, DCF, SOCS3RNA, delta_apap_socs3rna_deg, delta_dcf_socs3rna_deg, delta_socs3rna_deg, ref_apap_socs3rna_deg, ref_dcf_socs3rna_deg, ref_socs3rna_deg)
17. SOCS3 translation: (nothing) => SOCS3 protein
   modifier: SOCS3 mRNA
   rate = cyt * Function_for_SOCS3_translation(APAP, DCF, SOCS3RNA, cycloHex, delta_apap_socs3_pro, delta_dcf_socs3_pro, delta_socs3_pro, delta_socs3_sat, ref_apap_socs3_pro, ref_dcf_socs3_pro, ref_socs3_pro, ref_socs3_sat)
18. SOCS3 degradation: SOCS3 protein => (nothing)
   rate = cyt * Function_for_SOCS3_degradation(APAP, DCF, SOCS3, delta_apap_socs3_deg, delta_dcf_socs3_deg, delta_socs3_deg, ref_apap_socs3_deg, ref_dcf_socs3_deg, ref_socs3_deg)
19. HAMP mRNA transcription: (nothing) => HAMP transcriptional delay
   modifier: Active nuclear STAT3 (raises the rate)
   rate = nuc * Function_for_HAMP_mRNA_transcription(ActD, delta_f_HAMP_STAT3, f_HAMP_basal, n_STAT3, npSTAT3, ref_f_HAMP_STAT3)
20. HAMP transcriptional delay: HAMP transcriptional delay => HAMP transcriptional delay_2
   rate = nuc * Function_for_HAMP_transcriptional_delay(APAP, ActD, delta_apap_hamprna_delay, delta_hamprna_delay, nHAMPRNA1, ref_apap_hamprna_delay, ref_hamprna_delay)
21. HAMP transcriptional delay_2: HAMP transcriptional delay_2 => HAMP transcriptional delay_3
   rate = nuc * Function_for_HAMP_transcriptional_delay_2(APAP, ActD, delta_apap_hamprna_delay, delta_hamprna_delay, nHAMPRNA2, ref_apap_hamprna_delay, ref_hamprna_delay)
22. HAMP transcriptional delay_3: HAMP transcriptional delay_3 => HAMP transcriptional delay_4
   rate = nuc * Function_for_HAMP_transcriptional_delay_3(APAP, ActD, delta_apap_hamprna_delay, delta_hamprna_delay, nHAMPRNA3, ref_apap_hamprna_delay, ref_hamprna_delay)
23. HAMP transcriptional delay_4: HAMP transcriptional delay_4 => HAMP transcriptional delay_5
   rate = nuc * Function_for_HAMP_transcriptional_delay_4(APAP, ActD, delta_apap_hamprna_delay, delta_hamprna_delay, nHAMPRNA4, ref_apap_hamprna_delay, ref_hamprna_delay)
24. HAMP transcriptional delay_5: HAMP transcriptional delay_5 => HAMP transcriptional delay_6
   rate = nuc * Function_for_HAMP_transcriptional_delay_5(APAP, ActD, delta_apap_hamprna_delay, delta_hamprna_delay, nHAMPRNA5, ref_apap_hamprna_delay, ref_hamprna_delay)
25. HAMP transcriptional delay_6: HAMP transcriptional delay_6 => HAMP transcriptional delay_7
   rate = nuc * Function_for_HAMP_transcriptional_delay_6(APAP, ActD, delta_apap_hamprna_delay, delta_hamprna_delay, nHAMPRNA6, ref_apap_hamprna_delay, ref_hamprna_delay)
26. HAMP transcriptional delay_7: HAMP transcriptional delay_7 => HAMP mRNA
   rate = Function_for_HAMP_transcriptional_delay_7(APAP, ActD, delta_apap_hamprna_delay, delta_hamprna_delay, nHAMPRNA7, nuc, ref_apap_hamprna_delay, ref_hamprna_delay)
27. HAMP mRNA degradation: HAMP mRNA => (nothing)
   rate = cyt * Function_for_HAMP_mRNA_degradation(APAP, DCF, HAMPRNA, delta_apap_hamprna_deg, delta_dcf_hamprna_deg, delta_hamprna_deg, ref_apap_hamprna_deg, ref_dcf_hamprna_deg, ref_hamprna_deg)

Rules and equations
- cycloHex = 0 + (input_cyclo - 0) * {0 if time - 0 < 0; otherwise 1}
- ActD = 0
- IL6 = 0 + (input_il6 - 0) * {0 if time - 0 < 0; otherwise 1}
- Noggin = (0 + (input_noggin - 0) * {0 if time - (-60) < 0; otherwise 1}) / 500
- DCF = 0.001 * input_dcf * (0 + (1 - 0) * {0 if time - 0 < 0; otherwise 1})
- APAP = input_apap * (0 + (1 - 0) * {0 if time - 0 < 0; otherwise 1})
- SMAD6_mRNA_loss = 0

Functions
- Function_for_Receptor_phosphorylation(IL6, JAK1_gp130, delta_il6_act, ref_il6_act) = IL6 * JAK1_gp130 * delta_il6_act * ref_il6_act
- Function_for_Basal_receptor_phosphorylation(APAP, DCF, JAK1_gp130, delta_apap_il6_basal, delta_dcf_il6_basal, delta_il6_act, delta_il6_basal, ref_apap_il6_basal, ref_dcf_il6_basal, ref_il6_act, ref_il6_basal) = JAK1_gp130 * delta_il6_act * delta_il6_basal * ref_il6_act * ref_il6_basal * (APAP * delta_apap_il6_basal * ref_apap_il6_basal + 1) * (DCF * delta_dcf_il6_basal * ref_dcf_il6_basal + 1)
- Function_for_Phosphorylated_receptor_degradation(delta_receptor_deg, pJAK1_pgp130, ref_receptor_deg) = delta_receptor_deg * pJAK1_pgp130 * ref_receptor_deg
- Function_for_Receptor_degradation(JAK1_gp130, delta_receptor_deg, ref_receptor_deg) = JAK1_gp130 * delta_receptor_deg * ref_receptor_deg
- Function_for_Receptor_production(APAP, ActD, DCF, cycloHex, delta_apap_receptor_pro, delta_dcf_receptor_pro, delta_receptor_pro, ref_apap_receptor_pro, ref_dcf_receptor_pro, ref_receptor_pro) = delta_receptor_pro * ref_receptor_pro * (ActD - 1) * (cycloHex - 1) / ((APAP * delta_apap_receptor_pro * ref_apap_receptor_pro + 1) * (DCF * delta_dcf_receptor_pro * ref_dcf_receptor_pro + 1))
- Function_for_SOCS3_transcriptional_delay_4(APAP, ActD, DCF, delta_apap_socs3rna_delay, delta_dcf_socs3rna_delay, delta_socs3rna_delay, nSOCS3RNA4, ref_apap_socs3rna_delay, ref_dcf_socs3rna_delay, ref_socs3rna_delay) = (-delta_socs3rna_delay * nSOCS3RNA4 * ref_socs3rna_delay * (ActD - 1)) / ((APAP * delta_apap_socs3rna_delay * ref_apap_socs3rna_delay + 1) * (DCF * delta_dcf_socs3rna_delay * ref_dcf_socs3rna_delay + 1))
- Function_for_SOCS3_transcriptional_delay_5(APAP, ActD, DCF, delta_apap_socs3rna_delay, delta_dcf_socs3rna_delay, delta_socs3rna_delay, nSOCS3RNA5, nuc, ref_apap_socs3rna_delay, ref_dcf_socs3rna_delay, ref_socs3rna_delay) = nuc * (-delta_socs3rna_delay * nSOCS3RNA5 * ref_socs3rna_delay * (ActD - 1)) / ((APAP * delta_apap_socs3rna_delay * ref_apap_socs3rna_delay + 1) * (DCF * delta_dcf_socs3rna_delay * ref_dcf_socs3rna_delay + 1))
- Function_for_SOCS3_mRNA_degradation(APAP, DCF, SOCS3RNA, delta_apap_socs3rna_deg, delta_dcf_socs3rna_deg, delta_socs3rna_deg, ref_apap_socs3rna_deg, ref_dcf_socs3rna_deg, ref_socs3rna_deg) = SOCS3RNA * delta_socs3rna_deg * ref_socs3rna_deg / ((APAP * delta_apap_socs3rna_deg * ref_apap_socs3rna_deg + 1) * (DCF * delta_dcf_socs3rna_deg * ref_dcf_socs3rna_deg + 1))
- Function_for_SOCS3_translation(APAP, DCF, SOCS3RNA, cycloHex, delta_apap_socs3_pro, delta_dcf_socs3_pro, delta_socs3_pro, delta_socs3_sat, ref_apap_socs3_pro, ref_dcf_socs3_pro, ref_socs3_pro, ref_socs3_sat) = (-SOCS3RNA * delta_socs3_pro * ref_socs3_pro * (cycloHex - 1)) / ((APAP * delta_apap_socs3_pro * ref_apap_socs3_pro + 1) * (DCF * delta_dcf_socs3_pro * ref_dcf_socs3_pro + 1) * (SOCS3RNA + delta_socs3_sat * ref_socs3_sat))
- Function_for_SOCS3_degradation(APAP, DCF, SOCS3, delta_apap_socs3_deg, delta_dcf_socs3_deg, delta_socs3_deg, ref_apap_socs3_deg, ref_dcf_socs3_deg, ref_socs3_deg) = SOCS3 * delta_socs3_deg * ref_socs3_deg / ((APAP * delta_apap_socs3_deg * ref_apap_socs3_deg + 1) * (DCF * delta_dcf_socs3_deg * ref_dcf_socs3_deg + 1))
- Function_for_HAMP_mRNA_transcription(ActD, delta_f_HAMP_STAT3, f_HAMP_basal, n_STAT3, npSTAT3, ref_f_HAMP_STAT3) = (-(f_HAMP_basal + delta_f_HAMP_STAT3 * npSTAT3^n_STAT3 * ref_f_HAMP_STAT3)) * (ActD - 1)
- Function_for_HAMP_transcriptional_delay(APAP, ActD, delta_apap_hamprna_delay, delta_hamprna_delay, nHAMPRNA1, ref_apap_hamprna_delay, ref_hamprna_delay) = (-delta_hamprna_delay * nHAMPRNA1 * ref_hamprna_delay * (ActD - 1)) / (APAP * delta_apap_hamprna_delay * ref_apap_hamprna_delay + 1)
- Function_for_HAMP_transcriptional_delay_2(APAP, ActD, delta_apap_hamprna_delay, delta_hamprna_delay, nHAMPRNA2, ref_apap_hamprna_delay, ref_hamprna_delay) = (-delta_hamprna_delay * nHAMPRNA2 * ref_hamprna_delay * (ActD - 1)) / (APAP * delta_apap_hamprna_delay * ref_apap_hamprna_delay + 1)
- Function_for_HAMP_transcriptional_delay_3(APAP, ActD, delta_apap_hamprna_delay, delta_hamprna_delay, nHAMPRNA3, ref_apap_hamprna_delay, ref_hamprna_delay) = (-delta_hamprna_delay * nHAMPRNA3 * ref_hamprna_delay * (ActD - 1)) / (APAP * delta_apap_hamprna_delay * ref_apap_hamprna_delay + 1)
- Function_for_HAMP_transcriptional_delay_4(APAP, ActD, delta_apap_hamprna_delay, delta_hamprna_delay, nHAMPRNA4, ref_apap_hamprna_delay, ref_hamprna_delay) = (-delta_hamprna_delay * nHAMPRNA4 * ref_hamprna_delay * (ActD - 1)) / (APAP * delta_apap_hamprna_delay * ref_apap_hamprna_delay + 1)
- Function_for_HAMP_transcriptional_delay_5(APAP, ActD, delta_apap_hamprna_delay, delta_hamprna_delay, nHAMPRNA5, ref_apap_hamprna_delay, ref_hamprna_delay) = (-delta_hamprna_delay * nHAMPRNA5 * ref_hamprna_delay * (ActD - 1)) / (APAP * delta_apap_hamprna_delay * ref_apap_hamprna_delay + 1)
- Function_for_HAMP_transcriptional_delay_6(APAP, ActD, delta_apap_hamprna_delay, delta_hamprna_delay, nHAMPRNA6, ref_apap_hamprna_delay, ref_hamprna_delay) = (-delta_hamprna_delay * nHAMPRNA6 * ref_hamprna_delay * (ActD - 1)) / (APAP * delta_apap_hamprna_delay * ref_apap_hamprna_delay + 1)
- Function_for_HAMP_transcriptional_delay_7(APAP, ActD, delta_apap_hamprna_delay, delta_hamprna_delay, nHAMPRNA7, nuc, ref_apap_hamprna_delay, ref_hamprna_delay) = nuc * (-delta_hamprna_delay * nHAMPRNA7 * ref_hamprna_delay * (ActD - 1)) / (APAP * delta_apap_hamprna_delay * ref_apap_hamprna_delay + 1)
- Function_for_SOCS3_Bound_receptor_degradation(SOCS3, delta_receptor_deg_socs3, k_sat_SOCS3, pJAK1_pgp130, ref_receptor_deg_socs3) = SOCS3 * delta_receptor_deg_socs3 * pJAK1_pgp130 * ref_receptor_deg_socs3 / (SOCS3 + k_sat_SOCS3)
- Function_for_Import_phosphorylated_STAT3(DCF, cpSTAT3, cyt, delta_dcf_pstat3_imp, delta_pstat3_imp, ref_dcf_pstat3_imp, ref_pstat3_imp) = cyt * cpSTAT3 * delta_pstat3_imp * ref_pstat3_imp * (DCF * delta_dcf_pstat3_imp * ref_dcf_pstat3_imp + 1)
- Function_for_Phosphorylation_STAT3(APAP, STAT3, delta_K_transport, delta_apap_stat3_act, delta_receptor_pro, delta_stat3_act, pJAK1_pgp130, ref_K_transport, ref_apap_stat3_act, ref_receptor_pro, ref_stat3_act) = STAT3 * delta_stat3_act^2 * pJAK1_pgp130 * ref_stat3_act / (delta_receptor_pro * ref_receptor_pro * (delta_K_transport * ref_K_transport + 1) * (APAP * delta_apap_stat3_act * ref_apap_stat3_act + 1))
- Function_for_STAT3_dephosphorylation__cytoplasm(delta_stat3_dea, npSTAT3, nuc, ref_stat3_dea) = nuc * delta_stat3_dea * npSTAT3 * ref_stat3_dea
- Function_for_SOCS3_transcription(ActD, DCF, delta_dcf_f_SOCS3_STAT3, delta_f_SOCS3_STAT3, n_STAT3, npSTAT3, ref_dcf_f_SOCS3_STAT3, ref_f_SOCS3_STAT3) = (-delta_f_SOCS3_STAT3) * npSTAT3^n_STAT3 * ref_f_SOCS3_STAT3 * (ActD - 1) * (DCF * delta_dcf_f_SOCS3_STAT3 * ref_dcf_f_SOCS3_STAT3 + 1)
- Function_for_SOCS3_transcriptional_delay(APAP, ActD, DCF, delta_apap_socs3rna_delay, delta_dcf_socs3rna_delay, delta_socs3rna_delay, nSOCS3RNA1, ref_apap_socs3rna_delay, ref_dcf_socs3rna_delay, ref_socs3rna_delay) = (-delta_socs3rna_delay * nSOCS3RNA1 * ref_socs3rna_delay * (ActD - 1)) / ((APAP * delta_apap_socs3rna_delay * ref_apap_socs3rna_delay + 1) * (DCF * delta_dcf_socs3rna_delay * ref_dcf_socs3rna_delay + 1))
- Function_for_SOCS3_transcriptional_delay_2(APAP, ActD, DCF, delta_apap_socs3rna_delay, delta_dcf_socs3rna_delay, delta_socs3rna_delay, nSOCS3RNA2, ref_apap_socs3rna_delay, ref_dcf_socs3rna_delay, ref_socs3rna_delay) = (-delta_socs3rna_delay * nSOCS3RNA2 * ref_socs3rna_delay * (ActD - 1)) / ((APAP * delta_apap_socs3rna_delay * ref_apap_socs3rna_delay + 1) * (DCF * delta_dcf_socs3rna_delay * ref_dcf_socs3rna_delay + 1))
- Function_for_SOCS3_transcriptional_delay_3(APAP, ActD, DCF, delta_apap_socs3rna_delay, delta_dcf_socs3rna_delay, delta_socs3rna_delay, nSOCS3RNA3, ref_apap_socs3rna_delay, ref_dcf_socs3rna_delay, ref_socs3rna_delay) = (-delta_socs3rna_delay * nSOCS3RNA3 * ref_socs3rna_delay * (ActD - 1)) / ((APAP * delta_apap_socs3rna_delay * ref_apap_socs3rna_delay + 1) * (DCF * delta_dcf_socs3rna_delay * ref_dcf_socs3rna_delay + 1))
- Function_for_HAMP_mRNA_degradation(APAP, DCF, HAMPRNA, delta_apap_hamprna_deg, delta_dcf_hamprna_deg, delta_hamprna_deg, ref_apap_hamprna_deg, ref_dcf_hamprna_deg, ref_hamprna_deg) = HAMPRNA * delta_hamprna_deg * ref_hamprna_deg / ((APAP * delta_apap_hamprna_deg * ref_apap_hamprna_deg + 1) * (DCF * delta_dcf_hamprna_deg * ref_dcf_hamprna_deg + 1))

Parameters
delta_K_transport = 1; delta_STAT3_total = 0.172767; delta_apap_hamprna_deg = 1; delta_apap_hamprna_delay = 0.557302; delta_apap_il6_basal = 1.52454; delta_apap_receptor_pro = 1; delta_apap_socs3_deg = 1; delta_apap_socs3_pro = 1; delta_apap_socs3rna_deg = 0; delta_apap_socs3rna_delay = 8.00718; delta_apap_stat3_act = 0.246485; delta_dcf_f_SOCS3_STAT3 = 2.61891
delta_dcf_hamprna_deg = 1; delta_dcf_il6_basal = 7.28117; delta_dcf_pstat3_imp = 1; delta_dcf_receptor_pro = 24.5653; delta_dcf_socs3_deg = 1; delta_dcf_socs3_pro = 5.42644; delta_dcf_socs3rna_deg = 1e+08; delta_dcf_socs3rna_delay = 9.40641; delta_f_HAMP_STAT3 = 1; delta_f_SOCS3_STAT3 = 1; delta_hamprna_deg = 0.0847173; delta_hamprna_delay = 0.566484
delta_il6_act = 1.19003e+07; delta_il6_basal = 1e-07; delta_pstat3_imp = 18.66; delta_receptor_deg = 1; delta_receptor_deg_socs3 = 2.99462; delta_receptor_pro = 0.0311005; delta_socs3_deg = 1; delta_socs3_pro = 1; delta_socs3_sat = 1; delta_socs3rna_deg = 0.106744; delta_socs3rna_delay = 5.74434; delta_stat3_act = 0.264025
delta_stat3_dea = 1; f_HAMP_basal = 0; input_apap = 0 mmol/l; input_cyclo = 0; input_dcf = 0 umol/l; input_il6 = 10 pg/l; input_noggin = 0 pg/l; k_sat_SOCS3 = 17.0794; n_STAT3 = 1.9263; ref_K_transport = 0.0974126; ref_STAT3_total = 0.952693; ref_apap_hamprna_deg = 0.0996624
ref_apap_hamprna_delay = 0.048057; ref_apap_il6_basal = 0.195758; ref_apap_receptor_pro = 0.0939821; ref_apap_socs3_deg = 0.715205; ref_apap_socs3_pro = 0.284831; ref_apap_socs3rna_deg = 0.115952; ref_apap_socs3rna_delay = 0.0657044; ref_apap_stat3_act = 0.029177; ref_dcf_f_SOCS3_STAT3 = 0.69316; ref_dcf_hamprna_deg = 1e+08; ref_dcf_il6_basal = 0.835097; ref_dcf_pstat3_imp = 0.38262
ref_dcf_receptor_pro = 1.0712; ref_dcf_socs3_deg = 7.43374; ref_dcf_socs3_pro = 4.49472; ref_dcf_socs3rna_deg = 1.47249; ref_dcf_socs3rna_delay = 1.18203; ref_f_HAMP_STAT3 = 5.14015e-07; ref_f_SOCS3_STAT3 = 2.67161e-05; ref_hamprna_deg = 0.0161834; ref_hamprna_delay = 0.277311; ref_il6_act = 0.0226986; ref_il6_basal = 0.00957067; ref_pstat3_imp = 0.40508
ref_receptor_deg = 0.0064298; ref_receptor_deg_socs3 = 0.271306; ref_receptor_pro = 1.37763; ref_socs3_deg = 0.104176; ref_socs3_pro = 2.14871; ref_socs3_sat = 5.38459; ref_socs3rna_deg = 0.0479972; ref_socs3rna_delay = 0.237316; ref_stat3_act = 0.00313556; ref_stat3_dea = 1.17017